Acetyl-CoA biosynthesis in Clostridium botulinum (strain ATCC 19397 / Type A)

Class: Metabolic intermediate biosynthesis

Sub-pathway: acetyl-CoA from acetate
Step 1 of 2: Acetate kinase, gene ackA (CLB_2324), UniProt A7FW24, EC 2.7.2.1
  acetate + ATP = acetyl phosphate + ADP [RHEA:11352]
  Cofactors: Mg(2+), Mn(2+)
  Location: Cytoplasm
  Evidence for the pathway: by sequence model
